Organism: Homo sapiens

Regulation collected from pathway and interaction resources:
1. AR (Androgen receptor) regulates transcription of [this gene product] [HTRIdb; PMID 20610535]
2. Binding partners, no direction known: PTP4A2 [HINT, SPIKE; PMID 27880917, 28330616, 33961781, 17353931]

Intercellular roles and location: cell surface, extracellular, intracellular, peripheral, plasma membrane, plasma membrane transmembrane, transmembrane

Target: CNNM4
Identifier: Q6P4Q7
Protein name: Metal transporter CNNM4